# heme oxygenase (biliverdin-producing, ferredoxin)
KEGG ortholog K21480
Symbol: HO, pbsA1, hmuO
EC: 1.14.15.20

Reactions catalysed
Heme + 6 Reduced ferredoxin + 3 Oxygen + 6 H+ <=> Biliverdin + Fe2+ + CO + 6 Oxidized ferredoxin + 3 H2O (R11579)

Pathways
Porphyrin metabolism (map00860)
Metabolic pathways (map01100)
Biosynthesis of secondary metabolites (map01110)

Functional classification
Enzymes > 1. Oxidoreductases > 1.14  Acting on paired donors, with incorporation or reduction of molecular oxygen > 1.14.15  With reduced iron-sulfur protein as one donor, and incorporation of one atom of oxygen into the other donor > 1.14.15.20  heme oxygenase (biliverdin-producing, ferredoxin)

Genes in model organisms
Arabidopsis thaliana (thale cress): HO4, HO3, TED4
Oryza sativa japonica (Japanese rice): HO1
Synechocystis sp. PCC 6803: ho1, ho2

Cross-references
COG: COG5398

References
Sugishima M et al. Crystal structure of heme oxygenase-1 from cyanobacterium Synechocystis sp. PCC 6803 in complex with heme. Eur J Biochem 271:4517-25 (2004) doi:10.1111/j.1432-1033.2004.04411.x
Gisk B et al. Characterization of the haem oxygenase protein family in Arabidopsis thaliana reveals a diversity of functions. Biochem J 425:425-34 (2010) doi:10.1042/BJ20090775
